BI-4142
Type: synthetic organic

Targets:
epidermal growth factor receptor [EGFR] (inhibitor, inhibition; pIC50 6.6; human; PMID 35883003)
erb-b2 receptor tyrosine kinase 2 [ERBB2] (inhibitor, inhibition; pIC50 7.1; human; PMID 35883003)
erb-b2 receptor tyrosine kinase 2 [ERBB2] (inhibitor, inhibition; pIC50 8.0; human; PMID 35883003)